G10598 (cpd29789) in ModelSEED biochemistry

Formed in:
- Dolichyl beta-D-glucosyl phosphate + G00007 <=> Dolichyl phosphate + G10598 (rxn31306, EC 2.4.1.-)
Consumed in:
- Dolichyl beta-D-glucosyl phosphate + G10598 <=> Dolichyl phosphate + G10599 (rxn31307, EC 2.4.1.-)